MNXR174804: ATP phosphohydrolase (disaccharide-importing)

Reaction: H(+) [side 1] + ADP [side 1] + beta-cellobiose [side 1] + phosphate [side 1] = ATP [side 1] + beta-cellobiose [side 2] + H2O [side 1]
Mass and charge balanced. Transport between compartments.
Compounds:
- H(+) (MNXM1; mnx:PROTON), H, charge 1, SMILES [H+]
- ADP (MNXM40333; chebi:456216), C10H12N5O10P2, charge -3, SMILES NC1=NC=NC2=C1N=CN2[C@@H]1O[C@H](COP(=O)([O-])OP(=O)([O-])[O-])[C@@H](O)[C@H]1O
- beta-cellobiose (MNXM726890; chebi:36217), C12H22O11, charge 0, SMILES OC[C@H]1O[C@@H](O[C@H]2[C@H](O)[C@@H](O)[C@H](O)O[C@@H]2CO)[C@H](O)[C@@H](O)[C@@H]1O
- phosphate (MNXM9; chebi:43474), HO4P, charge -2, SMILES [H]OP(=O)([O-])[O-]
- ATP (MNXM3; chebi:30616), C10H12N5O13P3, charge -4, SMILES NC1=NC=NC2=C1N=CN2[C@@H]1O[C@H](COP(=O)([O-])OP(=O)([O-])OP(=O)([O-])[O-])[C@@H](O)[C@H]1O
- H2O (WATER; mnx:WATER), H2O, charge 0, SMILES [H]O[H]
EC numbers: 3.6.3.18 (Transferred entry: 7.5.2.2)

The same reaction in each source database:
- ModelSEED rxn18484 (ATP phosphohydrolase (disaccharide-importing); 3.6.3.18-RXN.ce.metaexp.CELLOBIOSE_CELLOBIOSE; oligosaccharide-transporting ATPase): H2O [inside] + ATP [inside] + beta-Cellobiose [outside] = ADP [inside] + Phosphate [inside] + H+ [inside] + beta-Cellobiose [inside]
- VMH CELLBabc: Water [cytosol] + ATP [cytosol] + cellobiose [extracellular] => h [cytosol] + ADP [cytosol] + hydrogenphosphate [cytosol] + cellobiose [cytosol]
- VMH CELLBabcpp: Water [cytosol] + ATP [cytosol] + cellobiose [periplasm] => h [cytosol] + ADP [cytosol] + hydrogenphosphate [cytosol] + cellobiose [cytosol]
